Gli Phosphorylation Code in Hedgehog Signal Transduction
Gli Phosphorylation Code in Hedgehog Signal Transduction. Mengmeng Zhou, et al. Front Cell Dev Biol. 2022;10:846927. PMC8855225, F1

The hedgehog signaling transduction in Drosophila and vertebrates. (A) In Drosophila, the 12-span transmembrane protein Ptc represses the GPCR-family protein Smo in the absence of Hh ligand, leading to the degradation of Smo by the ubiquitylation pathway. Full-length Ci (CiF) forms a complex with the kinesin-like protein Cos2 and the Ser/Thr kinase Fu, which recruits PKA, GSK3, and CK1 to phosphorylate Ci. Phosphorylation of CiF targets it for Slimb-mediated ubiquitination, followed by proteasome-mediated proteolysis to generate CiR. Binding of Hh to Ptc releases its inhibition of Smo, allowing Smo to be phosphorylated by PKA, CK1 and GRK2. Activated Smo not only blocks CiF phosphorylation by PKA/GSK3/CK1 and thus the production of CiR but also converts CiF into the activator form (CiA) through activating the Fu kinase, which directly phosphorylates CiF to release its inhibition by Sufu. (B) Vertebrate Hh signal transduction depends on primary cilia. In the absence of Hh, both Ptch1 and Gpr161 (a GPCR coupled to G⍺s) are localized in primary cilia where Ptch1 prevents Smo ciliary localization and Gpr161 activates PKA. Full-length Gli (GliF; mainly Gli3 and Gli2) is phosphorylated by PKA, GSK3, and CK1, which targets it for β-TRCP-mediated ubiquitination, followed by proteasome-mediated proteolysis to generate GliR. Binding of Hh to Ptch1 inhibits its activity and promotes its ciliary exit, allowing Smo to be phosphorylated by CK1 and GRK2 and accumulated in primary cilia. Activated Smo inhibits Ci phosphorylation by PKA and the production of GliR in part by promoting Gpr161 ciliary exit. In addition, activated Smo converts GliF into GliA at least in part through Ulk3 and STK36, which phosphorylate GliF to attenuate the inhibition by Sufu.

Text mining of the figure suggests these Drosophila melanogaster genes: ptc, hh, Off, fu, cp, Cir, Gli, On, cia, smo
Text mining of the figure suggests these Homo sapiens genes: CP, KIF7, SUFU, GPR161, GRK2, SMO, PCK1, ULK3, STK36
Text mining of the figure suggests these Mus musculus genes: Cp, cir, Kif7, Sufu, Gpr161, Grk2, Smo, ci, Pck1, Ulk3, Stk36
